EC 2.7.1.105: 6-phosphofructo-2-kinase (BRENDA) (part 10 of 11)
Reaction: ATP + beta-D-fructose 6-phosphate = ADP + beta-D-fructose 2,6-bisphosphate

Crystal structure:
- hanging drop vapour-diffusion method using PEG 6000 as precipitant. Single crystals are grown in the presence of MgATP and diffracted to 1.98 A. The crystals belong to the orthorhombic system, space group P222(1), with unit-cell parameters a = 42.8, b = 86.8, c = 171.3 A; Escherichia coli [Cabrera 2006]
- His-tagged enzyme recombinantly expressed in Escherichia coli, sitting drop vapor diffusion method; Homo sapiens [Kim 2006]
- oligomeric state observed in the crystal is tetrameric, structural elements involved in the binding of the substrate and allosteric ATPs are also participating in the dimer-dimer interface, data collection parameters and structure refinement statistics; Escherichia coli [Cabrera 2008]
- sitting-drop, vapor-diffusion method, crystal structures of PFKFB3/beta,gamma-methylene-adenosine 5'-triphosphate/fructose-6-phosphate and PFKFB3/ADP/phosphoenolpyruvate complexes are determined to 2.7 A and 2.25 A resolution; Rattus norvegicus [Kim 2007]
- the crystal structure of H256A to a resolution of 2.4 A by molecular replacement; Rattus norvegicus [Yuen 1999]
- the crystal structure of liver enzyme: a head-to-head homodimer, depending on the liganding conditions each subunit contains an ATPgammaS, ADP or P molecule to the kinase domain, and two phosphates, regardless of the liganding conditions, bound to phosphatase domain, structure of enzyme very similar to that of the rat testis isoform; Homo sapiens [Lee 2003]
- the crystal structure of mutant enzyme, the two subunits in the homodimer are arranged in a head-to-head manner, each monomer consists of independent kinase and phosphatase domains, the kinase domains are in close contact, forming an extended hydrophobic core between them, while the phosphatase domains are essentially independent of one another, enzyme is related to the nucleotide monophosphate kinases, and the catalytic domain of G proteins; Rattus norvegicus [Hasemann 1996]
- to 1.8 A resolution. Citrate cocrystallizes in the 2-kinase domain, occupying the fructose-6-phosphate binding-site and extending into the gamma-phosphate binding pocket of ATP. In complex with ADP, ADP mimicks the catalytic binding mode of ATP; Bos taurus [Crochet 2017]
- to 2.0 A resolution. Citrate cocrystallizes in the 2-kinase domain, occupying the fructose-6-phosphate binding-site and extending into the gamma-phosphate binding pocket of ATP. In complex with ATP analogue AMPPNP, the presence of a gamma-phosphate makes adoption of the catalytic ATP binding mode impossible for AMPPNP, forcing the analogue to bind atypically with concomitant conformational changes to the ATP binding-pocket; Homo sapiens [Crochet 2017]

Cloning:
- both parent and double mutant (K472A/K473A) constructs are transformed into the BL21 strain of Escherichia coli, overexpression of PFKFB3 causes no change in glucose metabolism but rather a marked increase in cell proliferation; Homo sapiens [Yalcin 2009]
- DNA and amino acid sequence determination and analysis; Trypanosoma brucei [Chevalier 2005]
- DNA and amino acid sequence determination and analysis, phylogenetic analysis of the 6-phosphofructo-2-kinase and the fructose-2,6-bisphosphatase domains, expression of His-tagged wild-type and mutant isozymes Tb1, Tb2, and Tb4 in Escherichia coli, poor expression levels and mostly inactive and unstable isozymes, e.g. recombinant Tb2 is inactive; Trypanosoma brucei [Chevalier 2005]
- expressed in Escherichia coli; Homo sapiens, Oryza sativa, Escherichia coli, Mus musculus [Kessler 2008, Park 2007, Baez 2008, Cabrera 2008, Mykhalchenko 2008]
- expressed in Escherichia coli, overexpression under the control of the phosphoenolpyruvate carboxykinase promoter in Mus musculus, microinjection of fertilized eggs, C57BL56/SJL receptor females of Mus musculus implanted with microinjected oocytes; Homo sapiens [Duran 2008]
- expressed in FVB mice, standard embryo microinjection procedures; Mus musculus [Wang 2008]
- expression in Escherichia coli; Gallus gallus, Rattus norvegicus [Li 1993, Zhu 2001]
- expression in Saccharomyces cerevisiae; Arabidopsis thaliana [Villadsen 2001]
- expression in Spodoptera frugiperda cells infected with recombinant baculovirus and Escherichia coli; Spinacia oleracea [Markham 2002]
- expression of wild-type and mutant enzymes in enzyme-deficient strain DF1020; Escherichia coli [Caniuguir 2005]
- expression of wild-type and mutant enzymes in human HEK-293 cells via adenovirus transfection system, overexpression of the mutant enzyme highly increase the endogenous level of glycolysis and fructose 2,6-bisphosphate in presence of glucagon; Rattus norvegicus [Payne 2005]
- gene PFKFB1, expression analysis; Homo sapiens [Minchenko 2013]
- gene PFKFB1, located on chromosome Xp11.21, the PFKFB1 gene contains 17 exons and encodes 3 different mRNAs L, M and F; Homo sapiens [Ros 2013]
- gene Pfkfb1, spatiotemporal expression pattern, quantitative real-time PCR expression analysis and phylogenetic analysis; Xenopus laevis [Pegoraro 2013]
- gene PFKFB2; Homo sapiens, Rattus norvegicus [Novellasdemunt 2013]
- gene PFKFB2, expression analysis; Homo sapiens [Minchenko 2013]
- gene PFKFB2, located on chromosome 1q31, encodes the heart isozyme, the PFKFB2 gene encodes four different mRNAs that are derived from different promoters and that vary only in non-coding sequences at the 5'-end; Homo sapiens [Ros 2013]
- gene Pfkfb2, spatiotemporal expression pattern, quantitative real-time PCR expression analysis and phylogenetic analysis; Xenopus laevis [Pegoraro 2013]
- gene PFKFB3; Homo sapiens [Klarer 2014]
- gene PFKFB3, expression analysis; Homo sapiens [Minchenko 2013]
- gene PFKFB3, located on chromosome 10p14-p15, gene PFKFB3 contains at least 19 exons and generates at least 6 different transcripts by alternative splicing. The resulting polypeptides differ in the length of their C-terminal variable regions that are encoded by the last seven exons. Alternative splicing of exon 15 generates the two main isoforms that differ by a short C-terminal sequence: the ubiquitous PFK2 (U-PFK2, 15 exons) and the inducible PFK2 (I-PFK2, 16 exons) isoforms; Homo sapiens [Ros 2013]
- gene PFKFB3, recombinant expression of GST-tagged isozyme PFKFB3 in Escherichia coli strain BL21(DE3); Homo sapiens [Brooke 2014]
- gene Pfkfb3, spatiotemporal expression pattern, quantitative real-time PCR expression analysis and phylogenetic analysis; Xenopus laevis [Pegoraro 2013]
- gene PFKFB4, located on chromosome 3p21-p22, the gene contains at least 14 exons, and several splice variants of the PFKFB4 mRNA; Homo sapiens [Ros 2013]
- gene Pfkfb4, spatiotemporal expression pattern, quantitative real-time PCR expression analysis and phylogenetic analysis; Xenopus laevis [Pegoraro 2013]
- generation of transgenic Arabidopsis lines that overexpress both the fructose 6-phosophate 2-kinase and the fructose 2,6-bisphosphatase domain; Arabidopsis sp. [Lee 2006]
- isoform of enzyme that is induced by proinflammatory stimuli and that is distinguished by the presence of multiple copies of the AUUUA instability motif in its 3' untranslated region is identified and the complete cDNA is cloned and sequenced, expression in eigth human tumor cell lines; Homo sapiens [Chesney 1999]
- mutant expressed in Escherichia coli BL21(DL3); Homo sapiens, Rattus norvegicus [Lange 1993]
- subcloned into the pET-30b(+) vector, expression in BL21 (DE3) Escherichia coli; Homo sapiens [Clem 2008]
- subcloning and overexpression of 2 brain enzyme variants HBP1 and HBP2 and of mutant enzymes as His6-tagged proteins in Escherichia coli, expression of enzyme form HBP1 in Spodoptera frugiperda Sf9 insect cells via baculovirus infection system; Homo sapiens [Manes 2005]
- transfection of RINm5F cell; Rattus norvegicus [Baltrusch 2012]
- using of recombinant testis enzyme; Mus musculus [Harada 1997]
- wild-type and mutant protein, expression via adenovirus transfection system in hepatocytes; Rattus norvegicus [Mukhtar 2008]
- wild-type enzyme, S466E and S466E/S483E mutants are expressed in Escherichia coli BL21(DE3)pLysE and S483E mutant is expressed in BL21(DE3)pLysS, human embryonic kidney 293 cells are transiently transfected with vectors expressing wild-type heart enzyme; Bos taurus [Bertrand 1999]

Purification:
- 2 distinct molecular forms; Spinacia oleracea [Walker 1987a, Walker 1987b]
- 2 enzyme forms; Bos taurus [Rider 1992]
- 2 isozymes, liver (L) and muscle (M) type; Pelophylax lessonae [Pyko 1993]
- 2 isozymes, partial; Saccharomyces cerevisiae [Yamashoji 1984, Aragón 1987]
- adipose tissue; Rattus norvegicus [Bruni 1999]
- by Cibacron blue-Sepharose and AMP-agarose chromatography; Escherichia coli [Baez 2009]
- from cytosol, 9000fold by ion exchange and affinity chromatography; Trypanosoma brucei [Chevalier 2005]
- gel filtration; Homo sapiens, Escherichia coli [Kessler 2008, Baez 2008]
- gel filtration, recombinant protein; Homo sapiens [Clem 2008]
- heart; Bos taurus [Rider 1985, Rider 1992]
- liver; Rattus norvegicus, Sparus aurata [Rider 1985, García de Frutos 1994]
- multiple molecular forms, predominant: H-(heavy) and L-(light)form; Spinacia oleracea [Larondelle 1986]
- mutant enzyme; Rattus norvegicus, Bos taurus [Mizuguchi 1997, Tominaga 1997]
- native enzyme from stock 427 by ion exchange and affinity chromatography, recombinant His-tagged wild-type and mutant isozyme Tb1 from Escherichia coli; Trypanosoma brucei [Chevalier 2005]
- partial; Spinacia oleracea, Rattus norvegicus [Walker 1987a, Van Schaftingen 1981a, El-Maghrabi 1981, Walker 1987b]
- recombinant enzyme; Rattus norvegicus, Homo sapiens [Sakurai 1996, Sakakibara 1997a, Sakakibara 1997b, Lange 1993]
- recombinant enzymes; Spinacia oleracea [Markham 2002]
- recombinant GST-tagged isozyme PFKFB3 from Escherichia coli strain BL21(DE3) by glutathione affinity chromatography; Homo sapiens [Brooke 2014]
- recombinant His6-tagged enzyme variants HBP1 and HBP2 and of mutant enzymes from Escherichia coli strain BL21(DE3) by nickel affinity and ion exchange chromatography, the tag is cleaved off, recombinant enzyme form HBP1 partially from Sf9 insect cells by affinity chromatography; Homo sapiens [Manes 2005]
- recombinant wild-type and mutant enzymes from enzyme-deficient strain DF1020; Escherichia coli [Caniuguir 2005]
- skeletal muscle; Sparus aurata [Garcia de Frutos 1995]
- wild-type and mutant enzyme; Bos taurus [Bertrand 1999]

Renaturation:
- for refolding experiments, the enzyme is first exposed to 3 M GdnHCl for 5 h at 20°C, under this condition Pfk-2 is completely unfolded, the refolding curve is obtained diluting the unfolded enzyme to several guanidine hydrochloride concentrations in the 50 mM Tris, pH 7.8, 5 mM MgCl2 and 10 mM dithiotreitol, under these conditions equilibrium is achieved after 5 h of incubation; Escherichia coli [Baez 2009]

Application:
- diagnostics (the level of PFK2 is considered as a marker of glycolytic activation at tissue level); Mus musculus [Mehrotra 2013]
- drug development (isozyme PFKFB4 appears to be a rational target for anti-neoplastic drug development); Homo sapiens [Chesney 2014]
- medicine (PFK-2/FBPase-2 enzymes is attractive targets for cancer treatment); Homo sapiens [Ros 2013]
- medicine (a molecule in which EDTA is covalently linked to ADP is a good starting molecule for the development of new cancer-therapeutic molecules); Homo sapiens [Kim 2006]
- medicine (analysis of increase in cardiac glycolysis during ischemia and heart failure); Mus musculus [Wang 2008]
- medicine (bifunctional 6-phosphofructo-2-kinase/fructose-2,6-biphosphatase 4 mRNA expression is greater in metastatic prostate cancer compared with primary tumors); Homo sapiens [Ros 2012]
- medicine (chemical enzyme PFKFB3 inhibition synergizes with erlotinib in increasing erlotinib s antiproliferative activity in NSCLC cells); Homo sapiens [Lypova 2019]
- medicine (clinical development of PFKFB3 inhibitors as chemotherapeutic agents); Homo sapiens [Clem 2008]
- medicine (enzyme inhibition can enhance the effect of paclitaxel-based primary chemotherapy upon ovarian and breast cancers retaining wild type TP53); Homo sapiens [Yang 2019]
- medicine (high PFKFB3 protein and gene expression may be associated with the occurrence, development, and prognosis of esophageal squamous cell carcinoma); Homo sapiens [Bao 2020]
- medicine (in colonic and bladder cancer cells, additive growth inhibitory effects are seen with phenformin and with an inhibitor of 6-phosphofructo-2-kinase/fructose-2,6-bisphosphatase 3. The increased acidification of the culture medium and glucose uptake caused by phenformin is blocked by combined treatment with PFKFB3 inhibitors); Homo sapiens [Lea 2016]
- medicine (pharmacological disruption of the PFKFB4 kinase domain may have clinical utility for the treatment of human cancers); Homo sapiens [Chesney 2014]
- medicine (the key role of 6-phosphofructo-2-kinase/fructose-2,6-bisphosphatase in neoplastic transformation provides a rational for the development of agents that selectively inhibit the PFKFB3 enzyme as antineoplastic agents); Homo sapiens [Chesney 2006]
- medicine (the pharmacologic inhibition of this enzyme may effect the survival and growth of neoplastic cells); Mus musculus, Homo sapiens [Telang 2006]
- medicine (tumor suppressor p53 regulates the expression of PFKFB4 and p53-deficient cancer cells are highly dependent on the function of the enzyme. Depletion of PFKFB4 from p53-deficient cancer cells increases levels of the allosteric regulator fructose-2,6-bisphosphate, leading to increased glycolytic activity but decreased routing of metabolites through the oxidative arm of the pentose-phosphate pathway. PFKFB4 is also required to support the synthesis and regeneration of nicotinamide adenine dinucleotide phosphate (NADPH) in p53-deficient cancer cells. Depletion of PFKFB4-attenuated cellular biosynthetic activity and results in the accumulation of reactive oxygen species and cell death in the absence of p53. Silencing of PFKFB4-induces apoptosis in p53-deficient cancer cells in vivo and interferes with tumor growth); Homo sapiens [Ros 2017]
- pharmacology (effects of 5-aminoimidazole-4-carboxamide-1-beta-D-ribofuranoside (AICAR) on hepatic glucose metabolism); Rattus norvegicus [Mukhtar 2008]
- pharmacology (role of PFKFB3 protein in tumorigenesis, expression studies in human astrocytic gliomas of different malignancy grades); Homo sapiens [Kessler 2008]

Names used:
- 6-phosphofructo 2-kinase/fructose 2,6-bisphosphatase-2; Rattus norvegicus [Cullen 2014]
- 6-phosphofructo kinase-2/fructose diphosphatase-2 isoenzyme 3; Homo sapiens [Bao 2020]
- 6-phosphofructo-2-kinase; Homo sapiens, Rattus norvegicus, Mus musculus [Mouton 2007, Gomez 2009, Yalcin 2009, Klarer 2014, Yalcin 2014, Li 2013, Clem 2013, Mehrotra 2013]
- 6-phosphofructo-2-kinase/2,6-bisphosphatase 3; Homo sapiens [Brooke 2014]
- 6-phosphofructo-2-kinase/fructose 2,6-bisphosphatase; Homo sapiens [Ros 2013]
- 6-phosphofructo-2-kinase/fructose-2, 6-bisphosphatase; Homo sapiens [Minchenko 2013]
- 6-phosphofructo-2-kinase/fructose-2,6-bisphosphatase; Homo sapiens, Trypanosoma brucei, Sparus aurata, Mus musculus, Xenopus laevis, Rattus norvegicus [Manes 2005, Chevalier 2005, Kim 2006, Chesney 2006, Meton 2006, Telang 2006, Wang 2008, Pegoraro 2013, Novellasdemunt 2013, Mehrotra 2013, Strohecker 2015, Minchenko 2013]
- 6-phosphofructo-2-kinase/fructose-2,6-bisphosphatase (bifunctional enzyme); Rattus norvegicus [Kim 2007]
- 6-phosphofructo-2-kinase/fructose-2,6-bisphosphatase 4; Homo sapiens [Chesney 2014]
- 6-phosphofructo-2-kinase/fructose-2,6-bisphosphatase-3; Mus musculus, Rattus norvegicus, Homo sapiens [Mykhalchenko 2008, Bao 2020]
- 6-phosphofructo-2-kinase/fructose-2,6-bisphosphatase:glucokinase complex; Rattus norvegicus [Smith 2007]
- 6PF2K/Fru-2,6-P2ase; Homo sapiens [Manes 2005]
- inducible 6-phosphofructo-2-kinase; Mus musculus [Li 2012]
- iPFK2; Mus musculus [Li 2012, Li 2013]
- OsF2KP1; Oryza sativa [Park 2007]
- OsF2KP2; Oryza sativa [Park 2007]
- Pfk-2; Escherichia coli, Trypanosoma brucei, Homo sapiens, Rattus norvegicus, Mus musculus [Baez 2003, Chevalier 2005, Caniuguir 2005, Cabrera 2006, Parducci 2006, Mouton 2007, Kessler 2008, Mukhtar 2008, Wang 2008, Baez 2008, Cabrera 2008, Baez 2009, Wang 2013, Yi 2019]
- PFK-2/FBPase; Mus musculus, Homo sapiens [Telang 2006]
- PFK-2/FBPase-2; Trypanosoma brucei [Chevalier 2005]
- PFK-2/FBPase-2 (the bifunctional enzyme has 6-phosphofructo-2-kinase and fructose 2,6-bisphosphatase activities); Podospora anserina [Sellem 2019]
- PFK-2/FBPase-2 (the bifunctional enzyme has 6-phosphofructo-2-kinase and fructose-2,6-bisphosphatase activities); Homo sapiens [Langer 2019]

References:
[Walker 1987a] Walker, G.H.; Huber, S.C. ATP-dependent activation of a new form of spinach leaf 6-phosphofructo-2-kinase/fructose 2,6-bisphosphatase (1987), Arch. Biochem. Biophys., 258, 58-64.
[Sakurai 1996] Sakurai, T.; Johnson, J.H.; Uyeda, K. Islet fructose 6-phosphate, 2-kinase: fructose 2,6-bisphosphatase: isozymic form, expression, and characterization (1996), Biochem. Biophys. Res. Commun., 218, 159-163.
[Sakakibara 1997a] Sakakibara, R.; Uemura, M.; Hirata, T.; Okamura, N.; Kato, M. Human placental fructose-6-phosphate,2-kinase/fructose-2,6-bisphosphatase: its isozymic form, expression and characterization (1997), Biosci. Biotechnol. Biochem., 61, 1949-1952.
[Sakakibara 1997b] Sakakibara, R.; Kato, M.; Okamura, N.; Nakagawa, T.; Komada, Y.; Tominaga, N.; Shimojo, M.; Fukasawa, M. Characterization of a human placental fructose-6-phosphate,2-kinase fructose-2,6-bisphosphatase (1997), J. Biochem., 122, 122-128.
[Pyko 1993] Pyko, M.; Rider, M.H.; Hue, L.; Wegener, G. 6-Phosphofructo-2-kinase/fructose-2,6-bisphosphatase from frog skeletal muscle: purification, kinetics and immunological properties (1993), J. Comp. Physiol. B, 163, 89-98.
[Van Schaftingen 1981a] Van Schaftingen, E.; Hers, H.G. Phosphofructokinase 2: the enzyme that forms fructose 2,6-bisphosphate from fructose 6-phosphate and ATP (1981), Biochem. Biophys. Res. Commun., 101, 1078-1084.
[El-Maghrabi 1981] El-Maghrabi, M.R.; Claus, T.H.; Pilkis, J.; Pilkis, S.J. Partial purification of a rat liver enzyme that catalyzes the formation of fructose 2,6-bisphosphate (1981), Biochem. Biophys. Res. Commun., 101, 1071-1077.
[Rider 1985] Rider, M.H.; Foret, D.; Hue, L. Comparison of purified bovine heart and rat liver 6-phosphofructo-2-kinase. Evidence for distinct isoenzymes (1985), Biochem. J., 231, 193-196.
[Rider 1992] Rider, M.H.; Vandamme, J.; Lebeau, E.; Vertommen, D.; Vidal, H.; Rousseau, G.G.; Vanderkerkhove, J.; Hue, L. The two forms of bovine heart 6-phosphofructo-2-kinase/fructose-2,6-bisphosphatase result from alternative splicing (1992), Biochem. J., 285, 405-411.
[Lange 1993] Lange, A.J.; Li, L.; Vargas, A.M.; Pilkis, S.J. Expression of human liver 6-phosphofructo-2-kinase/fructose-2,6-bisphosphatase in Escherichia coli. Role of N-2 proline in degradation of the protein (1993), J. Biol. Chem., 268, 8078-8084.
[Li 1993] Li, L.; Lange, A.J.; Pilkis, S.J. Isolation of a cDNA for chicken liver 6-phosphofructo-2-kinase/fructose-2,6-bisphosphatase [published erratum appears in Biochem Biophys Res Commun 1999 Jun 16;259(3):711] (1993), Biochem. Biophys. Res. Commun., 190, 397-405.
[García de Frutos 1994] García de Frutos, P.; Baanante, I.V. 6-Phosphofructo 2-kinase/fructose 2,6-bisphosphatase in liver of the teleost Sparus aurata (1994), Arch. Biochem. Biophys., 308, 461-468.
[Larondelle 1986] Larondelle, Y.; Mertens, E.; Van Schaftingen, E.; Hers, H.G. Purification and properties of spinach leaf phosphofructokinase 2/fructose 2,6-bisphosphatase [published erratum appears in Eur J Biochem 1987 Feb 2;162(3):699] (1986), Eur. J. Biochem., 161, 351-357.
[Walker 1987b] Walker, G.H.; Huber, S.C. Spinach leaf 6-phosphofructo-2-kinase, isolation of a new enzyme form that undergoes ATP-dependent modification (1987), FEBS Lett., 213, 375-380.
[Yamashoji 1984] Yamashoji, S.; Hess, B. Yeast 6-phosphpfructo-2-kinase (1984), FEBS Lett., 172, 51-54.
[Aragón 1987] Aragón, J.J.; Gómez, M.E.; Gancedo, C. Identification of two forms of 6-phosphofructo-2-kinase in yeast (1987), FEBS Lett., 226, 121-124.
[Hasemann 1996] Hasemann, C.A.; Istvan, E.S.; Uyeda, K.; Deisenhofer, J. The crystal structure of the bifunctional enzyme 6-phosphofructo-2-kinase/fructose-2,6-bisphosphatase reveals distinct domain homologies (1996), Structure, 4, 1017-1029.
[Mizuguchi 1997] Mizuguchi, H.; Cook, P.F.; Hasemann, C.A.; Uyeda, K. Chemical mechanism of the fructose-6-phosphate,2-kinase reaction from the pH dependence of kinetic parameters of site-directed mutants of active site basic residues (1997), Biochemistry, 36, 8775-8784.
[Tominaga 1997] Tominaga, N.; Tsujikawa, T.; Minami, Y.; Wu, R.F.; Watanabe, F.; Sakakibara, R.; Uyeda, K. Effect of replacement of the amino and the carboxyl termini of rat testis fructose 6-phosphate, 2-kinase:fructose 2,6-bisphosphatase with those of the liver and heart isozymes (1997), Arch. Biochem. Biophys., 347, 275-281.
[Yuen 1999] Yuen, M.H.; Wang, X.L.; Mizuguchi, H.; Uyeda, K.; Hasemann, C.A. A switch in the kinase domain of rat testis 6-phosphofructo-2-kinase/fructose-2,6-bisphosphatase (1999), Biochemistry, 38, 12333-12342.
[Lee 2003] Lee, Y.H.; Li, Y.; Uyeda, K.; Hasemann, C.A. Tissue-specific structure/function differentiation of the liver isoform of 6-phosphofructo-2-kinase/fructose-2,6-bisphosphatase (2003), J. Biol. Chem., 278, 523-530.
[Harada 1997] Harada, Y.; Tominaga, N.; Watanabe, M.; Shimokawa, R.; Ishiguro, M.; Sakakibara, R. Inhibition of fructose-6-phosphate,2-kinase by N-bromoacetylethanolamine phosphate in vitro and in vivo (1997), J. Biochem., 121, 724-730.
[Villadsen 2001] Villadsen, D.; Nielsen, T.H. N-terminal truncation affects the kinetics and structure of fructose-6-phosphate 2-kinase/fructose-2,6-bisphosphatase from Arabidopsis thaliana (2001), Biochem. J., 359, 591-597.
[Zhu 2001] Zhu, Z.; Ling, S.; Yang, Q.H.; Li, L. Involvement of the chicken liver 6-phosphofructo-2-kinase/fructose-2,6-bisphosphatase sequence His444-Arg-Glu-Arg in modulation of the bisphosphatase activity by its kinase domain (2001), Biochem. J., 357, 513-520.
[Garcia de Frutos 1995] Garcia de Frutos, P.; Baanante, I.V. The muscle isoform of 6-phosphofructo 2-kinase/fructose 2,6-bisphosphatase of the teleost Sparus aurata: relationship with the liver isoform (1995), Arch. Biochem. Biophys., 321, 297-302.
[Bruni 1999] Bruni, P.; Vandoolaeghe, P.; Rousseau, G.G.; Hue, L.; Rider, M.H. Expression and regulation of 6-phosphofructo-2-kinase/fructose-2,6-bisphosphatase isozymes in white adipose tissue (1999), Eur. J. Biochem., 259, 756-761.
[Bertrand 1999] Bertrand, L.; Alessi, D.R.; Deprez, J.; Deak, M.; Viaene, E.; Rider, M.H.; Hue, L. Heart 6-phosphofructo-2-kinase activation by insulin results from Ser-466 and Ser-483 phosphorylation and requires 3-phosphoinositide-dependent kinase-1, but not protein kinase B (1999), J. Biol. Chem., 274, 30927-30933.
[Markham 2002] Markham, J.E.; Kruger, N.J. Kinetic properties of bifunctional 6-phosphofructo-2-kinase/fructose-2,6-bisphosphatase from spinach leaves (2002), Eur. J. Biochem., 269, 1267-1277.
[Chesney 1999] Chesney, J.; Mitchell, R.; Benigni, F.; Bacher, M.; Spiegel, L.; Al-Abed, Y.; Han, J.H.; Metz, C.; Bucala, R. An inducible gene product for 6-phosphofructo-2-kinase with an AU-rich instability element: role in tumor cell glycolysis and the Warburg effect (1999), Proc. Natl. Acad. Sci. USA, 96, 3047-3052.
[Manes 2005] Manes, N.P.; El-Maghrabi, M.R. The kinase activity of human brain 6-phosphofructo-2-kinase/fructose-2,6-bisphosphatase is regulated via inhibition by phosphoenolpyruvate (2005), Arch. Biochem. Biophys., 438, 125-136.
[Baez 2003] Baez, M.; Rodriguez, P.H.; Babul, J.; Guixe, V. Structural and functional roles of Cys-238 and Cys-295 in Escherichia coli phosphofructokinase-2 (2003), Biochem. J., 376, 277-283.
[Payne 2005] Payne, V.A.; Arden, C.; Wu, C.; Lange, A.J.; Agius, L. Dual role of phosphofructokinase-2/fructose bisphosphatase-2 in regulating the compartmentation and expression of glucokinase in hepatocytes (2005), Diabetes, 54, 1949-1957.
[Chevalier 2005] Chevalier, N.; Bertrand, L.; Rider, M.H.; Opperdoes, F.R.; Rigden, D.J.; Michels, P.A. 6-Phosphofructo-2-kinase and fructose-2,6-bisphosphatase in Trypanosomatidae. Molecular characterization, database searches, modelling studies and evolutionary analysis (2005), FEBS J., 272, 3542-3560.
[Caniuguir 2005] Caniuguir, A.; Cabrera, R.; Baez, M.; Vasquez, C.C.; Babul, J.; Guixe, V. Role of Cys-295 on subunit interactions and allosteric regulation of phosphofructokinase-2 from Escherichia coli (2005), FEBS Lett., 579, 2313-2318.
[Kim 2006] Kim, S.G.; Manes, N.P.; El-Maghrabi, M.R.; Lee, Y.H. Crystal structure of the hypoxia-inducible form of 6-phosphofructo-2-kinase/fructose-2,6-bisphosphatase (PFKFB3): a possible new target for cancer therapy (2006), J. Biol. Chem., 281, 2939-2944.
[Cabrera 2006] Cabrera, R.; Caniuguir, A; Ambrosio, A.L.B.; Guixe, V.; Garratt, R.C. Crystallization and preliminary crystallographic analysis of the tetrameric form of phosphofructokinase-2 from Escherichia coli, a member of the ribokinase family (2006), Acta Crystallogr. Sect. F, 62, 935-937.
[Parducci 2006] Parducci, R.E.; Cabrera, R.; Baez, M.; Guixe, V. Evidence for a catalytic Mg2+ ion and effect of phosphate on the activity of Escherichia coli phosphofructokinase-2: regulatory properties of a ribokinase (2006), Biochemistry, 45, 9291-9299.
[Mouton 2007] Mouton, V.; Vertommen, D.; Bertrand, L.; Hue, L.; Rider, M.H. Evaluation of the role of protein kinase Czeta in insulin-induced heat 6-phosphofructo-2-kinase activation (2007), Cell. Signal., 19, 52-61.
[Chesney 2006] Chesney, J. 6-Phosphofructo-2-kinase/fructose-2,6-bisphosphatase and tumor cell glycolysis (2006), Curr. Opin. Clin. Nutr. Metab. Care, 9, 535-539.
[Meton 2006] Meton, I.; Egea, M.; Anemaet, I.G.; Fernandez, F.; Baanante, I.V. : Sterol regulatory element binding protein-1a transactivates 6-phosphofructo-2-kinase/fructose-2,6-bisphosphatase gene promoter (2006), Endocrinology, 147, 3446-3456.
[Kim 2007] Kim, S.G.; Cavalier, M.; El-Magrabi, M.R.; Lee, Y.M. A direct substratesubstrate interaction found in the kinase domain of the bifunctional enzyme, 6-phosphofructo-2-kinase/fructose-2,6-bisphosphatase (2007), J. Biol. Chem., 370, 14-26.
[Lee 2006] Lee, Y.H.; Lee, D.S.; Lim, J.M.; Yoon, J.M.; Bhoo, S.H.; Jeon, J.S.; Hahn, T.R. Carbon-partitioning in Arabidopsis is regulated by the fructose 6-phosphate, 2-kinase/fructose 2,6-bisphosphatase enzyme (2006), J. Plant Biol., 49, 70-79.
[Smith 2007] Smith, W.E.; Langer, S.; Wu, C.; Baltrusch, S.; Okar, D.A. Molecular coordination of hepatic glucose metabolism by the 6-phosphofructo-2-kinase/fructose-2,6-bisphosphatase:glucokinase complex (2007), Mol. Endocrinol., 21, 1478-1487.
[Telang 2006] Telang, S.; Yalcin, A.; Clem, A.L.; Bucala, R.; Lane, A.N.; Eaton, J.W.; Chesney, J. Ras transformation requires metabolic control by 6-phosphofructo-2-kinase (2006), Oncogene, 25, 7225-7234.
[Kessler 2008] Kessler, R.; Bleichert, F.; Warnke, J.P.; Eschrich, K. 6-Phosphofructo-2-kinase/fructose-2,6-bisphosphatase (PFKFB3) is up-regulated in high-grade astrocytomas (2008), J. Neurooncol., 86, 257-264.
[Park 2007] Park, S.; Cho, M.; Bhoo, S.H.; Jeon, J.; Kwon, Y.; Hahn, T. Altered sucrose synthesis in rice plants with reduced activity of fructose-6-phosphate 2-kinase/fructose-2,6-bisphosphatase (2007), J. Plant Biol., 50, 38-43.
[Mukhtar 2008] Mukhtar, M.H.; Payne, V.A.; Arden, C.; Harbottle, A.; Khan, S.; Lange, A.J.; Agius, L. Inhibition of glucokinase translocation by AMP-activated protein kinase is associated with phosphorylation of both GKRP and 6-phosphofructo-2-kinase/fructose-2,6-bisphosphatase (2008), Am. J. Physiol. Regul. Integr. Comp. Physiol., 294, R766-R774.
[Wang 2008] Wang, Q.; Donthi, R.V.; Wang, J.; Lange, A.J.; Watson, L.J.; Jones, S.P.; Epstein, P.N. Cardiac phosphatase-deficient 6-phosphofructo-2-kinase/fructose-2,6-bisphosphatase increases glycolysis, hypertrophy, and myocyte resistance to hypoxia (2008), Am. J. Physiol. Heart Circ. Physiol., 294, H2889-H2897.
[Duran 2008] Duran, J.; Navarro-Sabate, A.; Pujol, A.; Perales, J.C.; Manzano, A.; Obach, M.; Gomez, M.; Bartrons, R. Overexpression of ubiquitous 6-phosphofructo-2-kinase in the liver of transgenic mice results in weight gain (2008), Biochem. Biophys. Res. Commun., 365, 291-297.
[Baez 2008] Baez, M.; Merino, F.; Astorga, G.; Babul, J. Uncoupling the MgATP-induced inhibition and aggregation of Escherichia coli phosphofructokinase-2 by C-terminal mutations (2008), FEBS Lett., 582, 1907-1912.
[Cabrera 2008] Cabrera, R.; Ambrosio, A.L.; Garratt, R.C.; Guixe, V.; Babul, J. Crystallographic Structure of Phosphofructokinase-2 from Escherichia coli in Complex with Two ATP Molecules. Implications for Substrate Inhibition (2008), J. Mol. Biol., 383, 588-602.
[Clem 2008] Clem, B.; Telang, S.; Clem, A.; Yalcin, A.; Meier, J.; Simmons, A.; Rasku, M.A.; Arumugam, S.; Dean, W.L.; Eaton, J.; Lane, A.; Trent, J.O.; Chesney, J. Small-molecule inhibition of 6-phosphofructo-2-kinase activity suppresses glycolytic flux and tumor growth (2008), Mol. Cancer Ther., 7, 110-120.
[Mykhalchenko 2008] Mykhalchenko, V.G.; Minchenko, D.O.; Tsuchihara, K.; Moenner, M.; Komisarenko, S.V.; Bikfalvi, A.; Esumi, H.; Minchenko, O.H. Expression of mouse 6-phosphofructo-2-kinase/fructose-2,6-bisphosphatase-3 mRNA alternative splice variants in hypoxia (2008), Ukr. Biokhim. Zh., 80, 19-25.
[Gomez 2009] Gomez, M.; Navarro-Sabate, A.; Manzano, A.; Duran, J.; Obach, M.; Bartrons, R. Switches in 6-phosphofructo-2-kinase isoenzyme expression during rat sperm maturation (2009), Biochem. Biophys. Res. Commun., 387, 330-335.
[Baez 2009] Baez, M.; Babul, J. Reversible unfolding of dimeric phosphofructokinase-2 from Escherichia coli reveals a dominant role of inter-subunit contacts for stability (2009), FEBS Lett., 583, 2054-2060.
[Yalcin 2009] Yalcin, A.; Clem, B.F.; Simmons, A.; Lane, A.; Nelson, K.; Clem, A.L.; Brock, E.; Siow, D.; Wattenberg, B.; Telang, S.; Chesney, J. Nuclear targeting of 6-phosphofructo-2-kinase (PFKFB3) increases proliferation via cyclin-dependent kinases (2009), J. Biol. Chem., 284, 24223-24232.
[Baltrusch 2012] Baltrusch, S.; Schmitt, H.; Brix, A.; Langer, S.; Lenzen, S. Additive activation of glucokinase by the bifunctional enzyme 6-phosphofructo-2-kinase/fructose-2,6-bisphosphatase and the chemical activator LY2121260 (2012), Biochem. Pharmacol., 83, 1300-1306.
[Ros 2012] Ros, S.; Santos, C.R.; Moco, S.; Baenke, F.; Kelly, G.; Howell, M.; Zamboni, N.; Schulze, A. Functional metabolic screen identifies 6-phosphofructo-2-kinase/fructose-2,6-biphosphatase 4 as an important regulator of prostate cancer cell survival (2012), Cancer Discov., 2, 328-343.
[Li 2012] Li, H.; Guo, X.; Xu, H.; Woo, S.; Halim, V.; Morgan, C.; Wu, C. A role for inducible 6-phosphofructo-2-kinase in the control of neuronal glycolysis (2012), J. Nutr. Biochem., 24, :1153-1158.
[Brooke 2014] Brooke, D.G.; van Dam, E.M.; Watts, C.K.; Khoury, A.; Dziadek, M.A.; Brooks, H.; Graham, L.J.; Flanagan, J.U.; Denny, W.A. Targeting the Warburg Effect in cancer; relationships for 2-arylpyridazinones as inhibitors of the key glycolytic enzyme 6-phosphofructo-2-kinase/2,6-bisphosphatase 3 (PFKFB3) (2014), Bioorg. Med. Chem., 22, 1029-1039.
[Pegoraro 2013] Pegoraro, C.; Maczkowiak, F.; Monsoro-Burq, A.H. Pfkfb (6-phosphofructo-2-kinase/fructose-2,6-bisphosphatase) isoforms display a tissue-specific and dynamic expression during Xenopus laevis development (2013), Gene Expr. Patterns, 13, 203-211.
[Novellasdemunt 2013] Novellasdemunt, L.; Tato, I.; Navarro-Sabate, A.; Ruiz-Meana, M.; Mendez-Lucas, A.; Perales, J.C.; Garcia-Dorado, D.; Ventura, F.; Bartrons, R.; Rosa, J.L. Akt-dependent activation of the heart 6-phosphofructo-2-kinase/fructose-2,6-bisphosphatase (PFKFB2) isoenzyme by amino acids (2013), J. Biol. Chem., 288, 10640-10651.
[Chesney 2014] Chesney, J.; Clark, J.; Klarer, A.C.; Imbert-Fernandez, Y.; Lane, A.N.; Telang, S. Fructose-2,6-bisphosphate synthesis by 6-phosphofructo-2-kinase/fructose-2,6-bisphosphatase 4 (PFKFB4) is required for the glycolytic response to hypoxia and tumor growth (2014), Oncotarget, 5, 6670-6686.
[Cullen 2014] Cullen, K.S.; Al-Oanzi, Z.H.; OHarte, F.P.; Agius, L.; Arden, C. Glucagon induces translocation of glucokinase from the cytoplasm to the nucleus of hepatocytes by transfer between 6-phosphofructo 2-kinase/fructose 2,6-bisphosphatase-2 and the glucokinase regulatory protein (2014), Biochim. Biophys. Acta, 1843, 1123-1134.
[Ros 2013] Ros, S.; Schulze, A. Balancing glycolytic flux: the role of 6-phosphofructo-2-kinase/fructose 2,6-bisphosphatases in cancer metabolism (2013), Cancer Metab., 1, 8.
[Klarer 2014] Klarer, A.C.; ONeal, J.; Imbert-Fernandez, Y.; Clem, A.; Ellis, S.R.; Clark, J.; Clem, B.; Chesney, J.; Telang, S. Inhibition of 6-phosphofructo-2-kinase (PFKFB3) induces autophagy as a survival mechanism (2014), Cancer Metab., 2, 2.
[Yalcin 2014] Yalcin, A.; Clem, B.F.; Imbert-Fernandez, Y.; Ozcan, S.C.; Peker, S.; ONeal, J.; Klarer, A.C.; Clem, A.L.; Telang, S.; Chesney, J. 6-Phosphofructo-2-kinase (PFKFB3) promotes cell cycle progression and suppresses apoptosis via Cdk1-mediated phosphorylation of p27 (2014), Cell Death Dis., 5, e1337.
[Li 2013] Li, H.; Guo, X.; Xu, H.; Woo, S.; Halim, V.; Morgan, C.; Wu, C. A role for inducible 6-phosphofructo-2-kinase in the control of neuronal glycolysis (2013), J. Nutr. Biochem., 24, 1153-1158.
[Clem 2013] Clem, B.F.; ONeal, J.; Tapolsky, G.; Clem, A.L.; Imbert-Fernandez, Y.; Kerr, D.A.; Klarer, A.C.; Redman, R.; Miller, D.M.; Trent, J.O.; Telang, S.; Chesney, J. Targeting 6-phosphofructo-2-kinase (PFKFB3) as a therapeutic strategy against cancer (2013), Mol. Cancer Ther., 12, 1461-1470.
[Mehrotra 2013] Mehrotra, A.; Trigun, S.K. Moderate grade hyperammonemia activates lactate dehydrogenase-4 and 6-phosphofructo-2-kinase to support increased lactate turnover in the brain slices (2013), Mol. Cell. Biochem., 381, 157-161.
[Strohecker 2015] Strohecker, A.M.; Joshi, S.; Possemato, R.; Abraham, R.T.; Sabatini, D.M.; White, E. Identification of 6-phosphofructo-2-kinase/fructose-2,6-bisphosphatase as a novel autophagy regulator by high content shRNA screening (2015), Oncogene, 34, 5662-5676.
[Wang 2013] Wang, J.; Xu, J.; Wang, Q.; Brainard, R.E.; Watson, L.J.; Jones, S.P.; Epstein, P.N. Reduced cardiac fructose 2,6 bisphosphate increases hypertrophy and decreases glycolysis following aortic constriction (2013), PLoS ONE, 8, e53951.
[Minchenko 2013] Minchenko, D.; Lypova, N.; Harmash, Y.; Kulinich, A.; Marunych, R.; Karbovskyi, L.; Minchenko, O. Expression of genes encoded 6-phosphofructo-2-kinase/fructose-2,6-bisphosphatase and 6-phosphofructo-1-kinase in U87 glioma cells with ERN1 loss of function: hypoxic regulation (2013), Res. J. Pharm. Biol. Chem. Sci., 4, 28-42.
[Lea 2016] Lea, M.A.; Guzman, Y.; Desbordes, C. Inhibition of growth by combined treatment with inhibitors of lactate dehydrogenase and either phenformin or inhibitors of 6-phosphofructo-2-kinase/fructose-2,6-bisphosphatase 3 (2016), Anticancer Res., 36, 1479-1488 .
[Ros 2017] Ros, S.; Floeter, J.; Kaymak, I.; Da Costa, C.; Houddane, A.; Dubuis, S.; Griffiths, B.; Mitter, R.; Walz, S.; Blake, S.; Behrens, A.; Brindle, K.M.; Zamboni, N.; Rider, M.H.; Schulze, A. 6-Phosphofructo-2-kinase/fructose-2,6-biphosphatase 4 is essential for p53-null cancer cells (2017), Oncogene, 36, 3287-3299 .
[Crochet 2017] Crochet, R.; Kim, J.; Lee, H.; Yim, Y.; Kim, S.; Neau, D.; Lee, Y. Crystal structure of heart 6-phosphofructo-2-kinase/fructose-2,6-bisphosphatase (PFKFB2) and the inhibitory influence of citrate on substrate binding (2017), Proteins, 85, 117-124 .
[Langer 2019] Langer, S.; Hofmeister-Brix, A.; Waterstradt, R.; Baltrusch, S. 6-Phosphofructo-2-kinase/fructose-2,6-bisphosphatase and small chemical activators affect enzyme activity of activating glucokinase mutants by distinct mechanisms (2019), Biochem. Pharmacol., 168, 149-161 .
[Yang 2019] Yang, H.; Shu, Z.; Jiang, Y.; Mao, W.; Pang, L.; Redwood, A.; Jeter-Jones, S.L.; Jennings, N.B.; Ornelas, A.; Zhou, J.; Rodriguez-Aguayo, C.; Bartholomeusz, G.; Iles, L.R.; Zacharias, N.M.; Millward, S.W.; Lopez-Berestein, G.; Le, X.F.; Ahmed, A.A.; Piwnica-Worms, H.; Sood, A.K.; Bast, R.C.; Lu, Z. 6-Phosphofructo-2-kinase/fructose-2,6-biphosphatase-2 regulates TP53-dependent paclitaxel sensitivity in ovarian and breast cancers (2019), Clin. Cancer Res., 25, 5702-5716 .
[Sellem 2019] Sellem, C.H.; Humbert, A.; Sainsard-Chanet, A. Mutations in the phosphatase domain of the 6-phosphofructo-2-kinase/fructose 2,6-bisphosphatase result in the transcriptional activation of the alternative oxidase and gluconeogenic pathways in Podospora anserina (2019), Fungal Genet. Biol., 130, 1-10 .
[Lypova 2019] Lypova, N.; Telang, S.; Chesney, J.; Imbert-Fernandez, Y. Increased 6-phosphofructo-2-kinase/fructose-2,6-bisphosphatase-3 activity in response to EGFR signaling contributes to non-small cell lung cancer cell survival (2019), J. Biol. Chem., 294, 10530-10543 .
[Bao 2020] Bao, J.; Wu, Y.; Wang, L.; Zhu, Y. The role of 6-phosphofructo-2-kinase/fructose-2,6-bisphosphatase-3 in esophageal squamous cell carcinoma (2020), Medicine (Baltimore), 99, e19626 .
[Yi 2019] Yi, M.; Ban, Y.; Tan, Y.; Xiong, W.; Li, G.; Xiang, B. 6-Phosphofructo-2-kinase/fructose-2,6-biphosphatase 3 and 4 A pair of valves for fine-tuning of glucose metabolism in human cancer (2019), Mol. Metab., 20, 1-13 .